L-valine biosynthesis in Bacillus cytotoxicus (strain DSM 22905 / CIP 110041 / 391-98 / NVH 391-98)

Class: Amino-acid biosynthesis

Sub-pathway: L-valine from pyruvate
Step 2 of 4: Ketol-acid reductoisomerase (NADP(+)), gene ilvC (Bcer98_1122), UniProt A7GMU0, EC 1.1.1.86
  (2R)-2,3-dihydroxy-3-methylbutanoate + NADP(+) = (2S)-2-acetolactate + NADPH + H(+) [RHEA:22068]
  (2R,3R)-2,3-dihydroxy-3-methylpentanoate + NADP(+) = (S)-2-ethyl-2-hydroxy-3-oxobutanoate + NADPH + H(+) [RHEA:13493]
  Cofactors: Mg(2+)
  Evidence for the pathway: by sequence model
Step 3 of 4: Dihydroxy-acid dehydratase, gene ilvD (Bcer98_1446), UniProt A7GNQ7, EC 4.2.1.9
  (2R)-2,3-dihydroxy-3-methylbutanoate => 3-methyl-2-oxobutanoate + H2O [RHEA:24809]
  (2R,3R)-2,3-dihydroxy-3-methylpentanoate => (S)-3-methyl-2-oxopentanoate + H2O [RHEA:27694]
  Cofactors: [2Fe-2S] cluster, Mg(2+)
  Evidence for the pathway: by sequence model
